Transport systems of one family in the Transporter Classification Database (β-Barrel Porins).

The major porin, P44 (transports sugars, oligosaccharide, amino acids, etc.) (Huang et al., 2007)BacteriaP44 of Anaplasma phagocytophilum (Q6VYR7)
Substrates: alpha-amino acid, UDP-sugar, oligosaccharide
Protein: Q6YK26 - P44-28 - Anaplasma phagocytophilum - 1 TMS

Major antigenic protein 1
Example: Major antigen 1 of Ehrlichia ruminantium [Proteobacteria]
Substrates: molecule
Protein: Q9R425 - Major antigenic protein 1 - Ehrlichia ruminantium - 1 TMS

Putative porin of 401 aas
Example: PP of Anaplasma maginale [Proteobacteria]
Substrates: molecule
Protein: Q5P9I9 - Outer membrane protein 10 - Anaplasma marginale (strain St. Maries) - 1 TMS

Outer membrane protein, Omp1-3 of 284 aas
Example: Omp1-3 of Ehrlichia erwingii [Proteobacteria]
Substrates: molecule
Protein: B1N6A6 - Omp-1-3 - Ehrlichia ewingii - 3 TMS

Outer surface protein of 191 aas, Wsp
Example: Wsp of Wolbachia pipientis [Proteobacteria]
Substrates: molecule
Protein: Q8RSG0 - Outer surface protein - Wolbachia pipientis

Outer surface protein Wsp of 210 aas
Example: Wsp of Wolbachia endosymbiont of Drosophila septentriosaltans [Proteobacteria]
Substrates: molecule
Protein: Q5QFE8 - Outer surface protein - Wolbachia endosymbiont of Drosophila septentriosaltans

Outer surface protein of 212 aas, Osp
Example: Osp of Wolbachia endosymbiont of Araneus ventricosus [Proteobacteria]
Substrates: molecule
Protein: B1A5P3 - Outer surface protein - Wolbachia endosymbiont of Araneus ventricosus - 1 TMS

Msp2 porin of 365 aas. Major surface protein encoded by a paralogous gene family; implicated in a variety of pathobiological processes, including antigenic variation, host adaptation, adhesion, porin activity, and structural integrity. (Sarkar et al. 2008).
Example: Msp2 porin of Anaplasma phagocytophilum (Ehrlichia phagocytophila) [Proteobacteria]
Substrates: molecule
Protein: Q6GZ99 - Major surface protein 2 - Anaplasma phagocytophilum - 3 TMS

Major surface protein-4, Msp4, of 320 aas and 1 N-terminal TMS.
Example: Msp4 of Anaplasma marginale
Protein: Q8G8H4 - Major surface protein 4 - Anaplasma marginale - 1 TMS

The entry described above is The Anaplasma P44 (A-P44) Porin Family (TC 1.B.49).